Reaction: O2 + 2-Aminophenol <-> 2-Aminomuconate semialdehyde (SABIO-RK)

Pseudomonas sp.: 2-aminophenol 1,6-dioxygenase (EC 1.13.11.74).
  - 2-Aminophenol + O2 => 2-Aminomuconate semialdehyde; pH 7.5, 24 °C; Vmax 0.0001 M s^-1 g^-1, concentration(Fe2+) 0.98 mol/mol, Km(2-Aminophenol) 4.67e-05 M
  - O2 + 2-Aminophenol => 2-Aminomuconate semialdehyde; rate law Noncompetitive inhibition; pH 7.5, 24 °C; concentration(Fe2+) 0.98 mol/mol, Ki(4-Aminoresorcinol) 9.1e-06 M
  - 2-Aminophenol + O2 => 2-Aminomuconate semialdehyde; rate law Uncompetitive inhibition; pH 7.5, 24 °C; concentration(Fe2+) 0.98 mol/mol, Ki(4-Methylcatechol) 9.5e-06 M
  - O2 + 2-Aminophenol => 2-Aminomuconate semialdehyde; rate law Competitive inhibition; pH 7.5, 24 °C; Ki(3-Chlorocatechol) 6.7e-06 M, concentration(Fe2+) 0.98 mol/mol
  - 2-Aminophenol + O2 => 2-Aminomuconate semialdehyde; rate law Noncompetitive inhibition; pH 7.5, 24 °C; concentration(Fe2+) 0.98 mol/mol, Ki(Catechol) 1.04e-05 M
  - 2-Aminophenol + O2 => 2-Aminomuconate semialdehyde; rate law Noncompetitive inhibition; pH 7.5, 24 °C; Ki(2,3-Dihydroxytoluene) 6.8e-06 M, concentration(Fe2+) 0.98 mol/mol
  - O2 + 2-Aminophenol => 2-Aminomuconate semialdehyde; rate law Noncompetitive inhibition; pH 7.5, 24 °C; Ki(3-Fluorocatechol) 5.4e-06 M, concentration(Fe2+) 0.98 mol/mol
  - O2 + 2-Aminophenol => 2-Aminomuconate semialdehyde; rate law Noncompetitive inhibition; pH 7.5, 24 °C; concentration(Fe2+) 0.98 mol/mol, Ki(1,2,3-Trihydroxybenzene) 8.4e-06 M
  - O2 + 2-Aminophenol => 2-Aminomuconate semialdehyde; rate law Noncompetitive inhibition; pH 7.5, 24 °C; concentration(Fe2+) 0.98 mol/mol, Ki(Benzene-1,2,4-triol) 6.3e-05 M
Pseudomonas sp.: 2-aminophenol 1,6-dioxygenase (EC 1.13.11.74), amnB (O33477), amnA (O33478), amnB (O33477). Source: Novel genes encoding 2-aminophenol 1,6-dioxygenase from Pseudomonas species AP-3 growing on 2-aminophenol and catalytic properties of the purified enzyme (PMID 9169437).
  - 2-Aminophenol + O2 => 2-Aminomuconate semialdehyde; inhibited by 4-Chlorocatechol; cofactor Fe2+; rate law Competitive inhibition; pH 7.5, 24 °C; concentration(Fe2+) 0.98 mol/mol, Ki(4-Chlorocatechol) 1.04e-05 M